Inflammasomes and Cancer
Inflammasomes and Cancer. Rajendra Karki, et al. Cancer Immunol Res. ;5(2):94-99. PMC5593081, F2

Recognition of pathogen-associated molecular patterns (PAMPs) or danger-associated molecular patterns (DAMPs) by inflammasome-initiating sensors leads to the activation of the inflammasome and initiation of pyroptosis and release of the bioactive form of IL-1β and IL-18 (). IL-1β and IL-18 engage in autocrine and paracrine signaling pathways via the IL-1 receptor (IL-1R) and IL-18 receptor (IL-18R), respectively. The inflammasome signaling pathway can be inhibited by pharmacological inhibition of activation of the inflammasome (Parthenolide, MCC950, Glyburide, and BAY-11–7082) (–), ASC oligomerization (CRID3) (), caspase-1 (Thalidomide and Belnacasan or VX-765) (,), and IL-1R (Anakinra or Kineret, and Rilonacept or Arcalyst) (,), or neutralizing IL-1β (Canakinumab or Ilaris) () or IL-18 (IL-18 binding proteins or IL-18BP) ().

Candidate Homo sapiens genes, from OCR of the figure and alias matching: IL1R1, IL1B, IL18BP, IL18, PYCARD
